Candidate Homo sapiens genes, from OCR of the figure and alias matching: MTOR, TSC1, HK2, LDHA, CD28, FAS, MYC, CD80, APC, CD36, FOXP3

Caption: Activation of lymphoid cells through metabolic modifications. Naive T cells have a quiescent metabolism that depends on oxidative phosphorylation. Repression of the mTOR pathway by the Tsc1 gene inhibits glycolytic activity but supports ATP synthesis through oxidation of fatty acids (FAs) and glutamine in the tricarboxylic acid (TCA) cycle. Presentation of antigens to T cells, by the MHC of the antigen-presenting cell (APC), engages T cell receptor (TCR) signaling associated with CD28–CD80 costimulatory receptors and cytokine secretion. The succession of these 3 activation signals determines the differentiation and metabolic profiles of T lymphocytes. Proinflammatory cytokines (e.g., IFN-γ, IL6, IL12) induce glycolytic genes (GLUT1, HK2, PKM2, LDHA) through upregulation of the PI3K–Akt–mTOR, MYC and hypoxia-inducible factor 1α (HIF-1α) signaling pathways. The glycolytic switch produces ATP by converting pyruvate to lactate and supports the biosynthesis of nucleotides through the pentose phosphate pathway (PPP) and lipids through the fatty acid synthesis (FAS). At the same time, anti-inflammatory cytokines (e.g., IL4, TGF-β) promote the establishment of an oxidative metabolism. Differentiated Tregs through FOXP3–AMPK–PPAR signaling upregulate the lipid transporter CD36 to oxidize lipids and thus support mitochondrial functions. Akt: protein kinase B; AMPK: AMP-activated protein kinase; ATP: adenosine triphosphate; APC: antigen-presenting cell; FAO: fatty acid oxidation; FAS: fatty acid synthase; FOXP3: forkhead box P3; GLUT1: glucose transporter 1; HIF-1α: hypoxia-inducible factor 1α; HK2: hexokinase 2; IFN-γ: interferon γ; IL: interleukin; LDHA: lactate dehydrogenase A; MHC: major histocompatibility complex; mTOR: mammalian target of rapamycin; NO: nitric oxide; PI3K: phosphoinositide 3-kinase; PKM2: pyruvate kinase M2; PPAR: peroxisome proliferator-activated receptor; PPP: pentose phosphate pathway; TCA: tricarboxylic acid; TCR: T cell receptor; TGF-β: tumor growth factor β; Treg: T regulatory lymphocyte.
Paper: Targeting Metabolism to Control Immune Responses in Cancer and Improve Checkpoint Blockade Immunotherapy. Angèle Luby, et al. Cancers (Basel). 2021 Dec;13(23):5912. PMC8656934, F2
Pathway figure: Targeting Metabolism to Control Immune Responses in Cancer and Improve Checkpoint Blockade Immunotherapy
